Oxalate (cpd00180) in ModelSEED biochemistry

formula C2O4, charge -2, mass 88.0; SMILES O=C([O-])C(=O)[O-]; InChIKey MUBZPKHOEPUJKR-UHFFFAOYSA-L

Synonyms: Ethanedioic acid; OXALATE ION; Oxalic acid; ethanedioate; ethanedioic acid; ethanedioic acid, ion(2-); ox; oxalic acid

KEGG C00209; MetaCyc OXALATE; ChEBI 30623; BiGG oxa

Formed in:
- H2O + Oxaloacetate => Acetate + H+ + Oxalate (rxn00244, EC 3.7.1.1)
- H2O + O2 + Glyoxalate => H2O2 + H+ + Oxalate (rxn00325, EC 1.2.3.5)
- H2O + O2 + L-Ascorbate => 2 H+ + Oxalate + Threonate (rxn00448, EC 1.13.11.13)
- H2O + NAD + Glyoxalate <=> NADH + 2 H+ + Oxalate (rxn05734)
- H2O + 2 NADP + p-hydroxyphenylpyruvate + 4--1-D-Ribitylamino-5-aminouracil => 2 NADPH + NH3 + 2 H+ + Oxalate + 7,8-didemethyl-8-hydroxy-5-deazariboflavin (rxn10499)
- 2 H+ [outside] + Oxalate [outside] <=> 2 H+ [inside] + Oxalate [inside] (rxn12615)
- 2 H2O + Trichloroacetate => 4 H+ + 3 Cl- + Oxalate (rxn16019, EC 3.8.1.-)
- H2O + 2 S-Adenosyl-L-methionine + p-hydroxyphenylpyruvate + 4--1-D-Ribitylamino-5-aminouracil => NH3 + 2 L-Methionine + 2 H+ + Oxalate + 2 5'-Deoxyadenosine + 7,8-didemethyl-8-hydroxy-5-deazariboflavin (rxn16233, EC 2.5.1.77)
- H2O2 + dehydroascorbate (bicyclic form) => 3 H+ + Oxalate + Threonate (rxn23212)
- H2O + 4-O-oxalyl-L-threonate <=> H+ + Oxalate + Threonate (rxn23222)
- Dichloroacetate => Oxalate (rxn25397)
- H2O + Oxamate <=> NH3 + Oxalate (rxn25636, EC 3.5.1.-, 3.5.1.126)
- Formate [inside] + Oxalate [outside] <=> Formate [outside] + Oxalate [inside] (rxn27362)
- NADPH + O2 + Dichloroacetate => NADP + 2 H+ + 2 Cl- + Oxalate (rxn41313)
- 2 NADPH + O2 + Trichloroacetate => 2 NADP + 2 H+ + 3 Cl- + Oxalate (rxn44874)
- H2O + 4-(3-carboxy-3-oxo-propenyl)-2,3-dihydro-1H-pyrrole-2-carboxylate => H+ + Oxalate + (2S)-4-ethenyl-2,3-dihydro-1H-pyrrole-2-carboxylate (rxn60329)
Consumed in:
- O2 + 2 H+ + Oxalate => 2 CO2 + H2O2 (rxn00204, EC 1.2.3.4)
- H+ + Oxalate => CO2 + Formate (rxn00373, EC 4.1.1.2)
- ATP + CoA + Oxalate <=> PPi + AMP + Oxalyl-CoA (rxn01135, EC 6.2.1.8)
- Succinyl-CoA + Oxalate <=> Succinate + Oxalyl-CoA (rxn01136, EC 2.8.3.2)
- Oxalate + Formyl-CoA <=> Formate + Oxalyl-CoA (rxn05044, EC 2.8.3.16)
- Oxalate + 2 Oxidizedferredoxin <=> 2 CO2 + 2 Reducedferredoxin (rxn16328, EC 1.2.7.10)
- Oxalate + Oxidized-ferredoxins <=> 2 CO2 + Reduced-ferredoxins (rxn22375, EC 1.2.7.10)
- 1.515 Oxaloacetate + 0.676 Glyoxalate + 0.746 L-Malate + 1.562 Citrate + 0.555 Oxalate + 1.724 cis-Aconitate <=> Organic_acids (rxn31600)
- Acetyl-CoA + Oxalate <=> Acetate + Oxalyl-CoA (rxn40364, EC 2.8.3.19)
- Oxalate + 2 Oxidized-ferredoxins <=> 2 CO2 + 2 Reduced-ferredoxins (rxn45616, EC 1.2.7.10)
- Oxalate + oxidized 2[4Fe-4S]-[ferredoxin] <=> 2 CO2 + reduced 2[4Fe-4S]-[ferredoxin] (rxn49930)